SNORD115-25 (Homo sapiens): relations recorded in Comparative Toxicogenomics Database

SNORD115-25 is affected by valproic acid [PMID 29154799].